mitochondrial tRNA modification (GO:0070900 ) methionine
Organism: Schizosaccharomyces pombe, Schizosaccharomyces pombe 972h-
Type: Gene Ontology causal activity model

Steps, upstream to downstream:
1. ATP:3'-cytidine-cytidine-tRNA adenylyltransferase activity, enabled by cca2 [GO_REF:0000033, PMID 30528393]
   occurs in: mitochondrion [PMID 30528393]
   part of: mitochondrial tRNA 3'-end processing [PMID 30528393]
   is constitutively upstream of step 2 (msm1 methionine-tRNA ligase activity) [GO_REF:0000033, PMID 30528393]

2. methionine-tRNA ligase activity, enabled by msm1 [GO_REF:0000033]
   SPMITTRNAMET.01 + L-methionine zwitterion (located in mitochondrial matrix) + SPMITTRNAMET.02 => Met-tRNA(Met)
   occurs in: mitochondrial matrix [GO_REF:0000111]
   part of: tRNA aminoacylation [GO_REF:0000111]
   provides input for step 3 (tuf1 protein-macromolecule adaptor activity) [GO_REF:0000033]

3. protein-macromolecule adaptor activity, enabled by tuf1
   input: alpha-aminoacyl-tRNA
   occurs in: mitochondrial matrix [GO_REF:0000024]
   part of: mitochondrial translational elongation [GO_REF:0000033]

Gene products: SPMITTRNAMET.01, SPMITTRNAMET.02, cca2, msm1, tuf1